# Dopamine D1-receptor agonist
KEGG drug group DG01467

## Class
  Neuropsychiatric agent
  DG01472  Dopamine agonist

## Members
  Fenoldopam
  D07946  Fenoldopam (INN)
  D00613  Fenoldopam mesylate (USP)
  Mevidalen
  D11826  Mevidalen (USAN)
  D11822  Mevidalen hydroxybenzoate (USAN)
  D02775  Adrogolide hydrochloride (USAN)
  D13239  Glovadalen (USAN/INN)
